MTIF2 (Homo sapiens): relations recorded in Comparative Toxicogenomics Database
Pathway Commons computed the links between genes from records about chemicals. Many just mean that two genes share a chemical or a treatment in the cited papers.

MTIF2 has its state changed by AQP7 [PMID 11972053, 32406909]; AQP9 [PMID 11972053, 19341753, 32406909]; AS3MT [PMID 28537708, 32406909]; CTSL [PMID 23968587, 32406909]; GSTO1 [PMID 16930657, 32406909]; PNP [PMID 12928150, 19248796, 32406909]; SLCO1B1 [PMID 16479312, 32406909].
MTIF2 is affected by 2-methylcholine [PMID 21179406]; 4,4'-sulfonyldiphenol [PMID 31945527, 34186270]; Arsenic [PMID 25304211]; N(alpha)-methyl-L-tryptophan [PMID 31054353]; Nicotine [PMID 16949557]; acrolein [PMID 32699268, 32845096]; acrylamide [PMID 32763439]; all-trans-retinoic acid [PMID 33167477]; alpha-pinene [PMID 32699268]; arsenite(3-) [PMID 32406909]; bisphenol A [PMID 20678512, 21786754, 30816183, 30903817]; copper(II) sulfate [PMID 19549813]; dicrotophos [PMID 28302478]; hydrogen peroxide [PMID 20044591]; ozone [PMID 32699268, 32845096]; paracetamol [PMID 21420995, 33387578]; quercetin [PMID 21632981]; ribonucleotide; trichostatin A [PMID 28542535]; volatile organic compound [PMID 32699268].
MTIF2 is in a complex with G3BP1.